platycodin D
Bos taurus, Comparative Toxicogenomics Database, MeSH C108953

Platycodin D results in increased expression of protein:
- NR1H3 (PMID 28736281)

Interactions in context:
- geranylgeranyl pyrophosphate inhibits the reaction [platycodin D inhibits the reaction [Lipopolysaccharides results in increased expression of IL1B mRNA]] (PMID 28736281)
- platycodin D inhibits the reaction [Lipopolysaccharides results in increased expression of IL1B mRNA] (PMID 28736281)
- geranylgeranyl pyrophosphate inhibits the reaction [platycodin D inhibits the reaction [Lipopolysaccharides results in increased expression of IL6 mRNA]] (PMID 28736281)
- platycodin D inhibits the reaction [Lipopolysaccharides results in increased expression of IL6 mRNA] (PMID 28736281)
- geranylgeranyl pyrophosphate inhibits the reaction [platycodin D inhibits the reaction [Lipopolysaccharides results in increased phosphorylation of NFKBIA protein]] (PMID 28736281)
- platycodin D inhibits the reaction [Lipopolysaccharides results in increased phosphorylation of NFKBIA protein] (PMID 28736281)
- geranylgeranyl pyrophosphate inhibits the reaction [platycodin D inhibits the reaction [Lipopolysaccharides results in increased phosphorylation of RELA protein]] (PMID 28736281)
- platycodin D inhibits the reaction [Lipopolysaccharides results in increased phosphorylation of RELA protein] (PMID 28736281)
- geranylgeranyl pyrophosphate inhibits the reaction [platycodin D inhibits the reaction [Lipopolysaccharides results in increased expression of TNF mRNA]] (PMID 28736281)
- platycodin D inhibits the reaction [Lipopolysaccharides results in increased expression of TNF mRNA] (PMID 28736281)

Effects on cell and tissue processes:
- geranylgeranyl pyrophosphate inhibits the reaction [platycodin D inhibits the reaction [Lipopolysaccharides results in increased positive regulation of cytokine production involved in inflammatory response]], in Breast, Epithelial Cells (PMID 28736281)
- platycodin D inhibits the reaction [Lipopolysaccharides results in increased positive regulation of cytokine production involved in inflammatory response], in Breast, Epithelial Cells (PMID 28736281)
- [platycodin D results in increased activity of NR1H3 protein] inhibits the reaction [Lipopolysaccharides results in increased positive regulation of cytokine production involved in inflammatory response], in Breast, Epithelial Cells (PMID 28736281)
